MIBiG BGC0001493: achromosin

Organism: Streptomyces achromogenes subsp. achromogenes (NCBI taxon 67256)
Biosynthetic class: ribosomal, RiPP
Locus: NZ_JODT01000002.1, positions 72758-75568
Annotation: completeness unknown, quality questionable.

Compounds
- achromosin: bioactivity: antibacterial

Genes, in cluster order
- IH25_RS40430 (WP_157846923.1; 42 aa, + strand): lasso RiPP family leader peptide-containing protein
- IH25_RS0102215 (WP_051753637.1; 614 aa, + strand): asparagine synthase-related protein. predicted role: biosynthetic; domains Asn_synthase
- IH25_RS0102220 (WP_030601899.1; 142 aa, + strand): lasso peptide biosynthesis B2 protein. predicted role: biosynthetic; domains PF13471
- IH25_RS0102225 (WP_037654159.1; 95 aa, + strand): lasso peptide biosynthesis PqqD family chaperone. predicted role: biosynthetic; domains Stand_Alone_Lasso_RRE, Lasso_Fused_RRE, PF05402

References: PMID 27599763